Text mining of the figure suggests these Homo sapiens genes: G6PD, PGD, GPI, TKT, GAPDH, PGK1, GOT1, GLS, OGDH
Text mining of the figure suggests these Mus musculus genes: Pgd, Tal, Tkt, Gapdh, Pgk1, Got1, Gls, Ogdh

Caption: Paraquat hijacks the PPP to induce oxidative stress and cell death. Our results demonstrate that paraquat induces an increase in the PPP (highlighted in green), which is reflected by an increase in glucose uptake, and in glucose-6-phosphate, glucono-1,5-lactone, erythrose-4-phosphate, and fructose-6-phosphate content (red arrows). In addition, paraquat decreases glycolysis as demonstrated by a decrease in 3-phosphoglycerate, alanine, and lactate levels (green arrows). These metabolic changes were also paralleled by (1) an increase in G6PD (the rate-limiting enzyme in the PPP), and the expression levels of citrate synthase and pyruvate kinases M1/M2 and (2) a decrease in lactate dehydrogenase A/B chains, which participate in glycolysis and the TCA cycle (highlighted in orange). Paraquat also induced an increase in citrate accumulation, which is associated with the well-known inhibitory effect on aconitase (highlighted in orange). An abnormal increase in citrate levels has been reported to exert an inhibitory effect on glycolysis by allosteric inhibition of PFK (broken red line), which explains why an increase glucose uptake and impaired TCA cycle is not translated to an upregulation in glycolysis. Paraquat also induced a decrease in total GSH and glutamate content. Modulation of G6PD levels and activity was directly linked to paraquat toxicity and oxidative stress (highlighted in green). These results demonstrate a role for PPP and G6PD in paraquat induced toxicity. 6-AN, 6-aminonicotinamide, ACO, aconitase, or aconitate hydratase [EC:4.2.1.3]; ADC, aspartate 4-decarboxylase [EC:4.1.1.12]; ALDO, fructose-bisphosphate aldolase [EC:4.1.2.13]; ALT, alanine transaminase [EC:2.6.1.2]; CS, citrate synthase [EC:2.3.3.1]; FBP, fructose-1,6-bisphosphatase I [EC:3.1.3.11]; FUM, fumarate hydratase [EC:4.2.1.2]; G6PD, glucose-6-phosphate 1-dehydrogenase [EC:1.1.1.49]; GAPDH, glyceraldehyde-3-phosphate dehydrogenase [EC:1.2.1.12]; GLDH, glutamate dehydrogenase, [EC: 1.4.1.2]; GLS, glutaminase [EC: 3.5.1.2]; GOT1, aspartate aminotransferase, cytoplasmic [EC:2.6.1.1]; GPI, glucose-6-phosphate isomerase [EC:5.3.1.9]; HK, hexokinase [EC:2.7.1.1]; IDH, isocitrate dehydrogenase [EC:1.1.1.42]; LDH, l-lactate dehydrogenase [EC:1.1.1.27]; MDH, malate dehydrogenase [EC:1.1.1.37]; OGDH, 2-oxoglutarate dehydrogenase, [EC:1.2.4.2]; LSC, succinyl-CoA synthetase [EC:6.2.1.4 6.2.1.5]; PC, pyruvate carboxylase [EC:6.4.1.1]; PGD, 6-phosphogluconate dehydrogenase [EC:1.1.1.44]; PDH, pyruvate dehydrogenase [EC:1.2.4.1]; PGK1, phosphoglycerate kinase [EC:2.7.2.3]; PGM, phosphoglucomutase [EC:5.4.2.2]; PFK, 6-phosphofructokinase 1 [EC:2.7.1.11]; RPI, ribose-5-phosphate isomerase A [EC:5.3.1.6]; SDH, succinate dehydrogenase [EC:1.3.5.1]; TPI, triosephosphate isomerase [EC:5.3.1.1]; TAL, transaldolase [EC:2.2.1.2]; TKT, transketolase [EC:2.2.1.1].
Paper: Alterations in Energy/Redox Metabolism Induced by Mitochondrial and Environmental Toxins: A Specific Role for Glucose-6-Phosphate-Dehydrogenase and the Pentose Phosphate Pathway in Paraquat Toxicity. Shulei Lei, et al. ACS Chem Biol. 2014 Sep 19;9(9):2032-2048. PMC4168797, F7
Pathway figure: Paraquat hijacks the PPP to induce oxidative stress and cell death
